Sgcg (MGI:MGI:1346524)
Organism: Mus musculus
Type: Gene Ontology causal activity model

Annotated activities:
- Sgcg acts causally upstream of or within membrane organization [PMID 12189167]
- Sgcg has protein binding; input Sgcz [PMID 12189167]
- Sgcg has protein binding; input Sgcd [PMID 12189167]
- Sgcg has protein binding; input Sgcb [PMID 16524571]
Other statements:
- Sgcg (located in plasma membrane (part of cardiac muscle cell)) [PMID 10481911]
- Sgcg (located in plasma membrane) [PMID 10448073]
- Sgcg (located in plasma membrane) [PMID 17164264]
- Sgcg (located in sarcolemma (part of skeletal muscle tissue; part of cell of skeletal muscle)) [PMID 10678176]
- Sgcg (part of dystroglycan complex) [PMID 10678176]
- Sgcg (part of sarcoglycan complex) [PMID 12189167]